6-(1,2,3,4-Tetrahydro-6-methoxy-2-naphthyl)-2(1H)-pyridone
KEGG compound C14900

## Properties
* Formula: C16H17NO2
* Exact mass: 255.1259
* Mol weight: 255.3117

## Cross-references
* PubChem: 17395898
* ChEBI: 79426
* NIKKAJI: J2.790.403C
